A pathway curated in 97 organisms.

Members:
- 2-phospho-L-lactate guanylyltransferase (EC 2.7.7.68), 43 proteins: (2S)-2-phospholactate + GTP + H(+) = (2S)-lactyl-2-diphospho-5'-guanosine + diphosphate
- Phosphoenolpyruvate guanylyltransferase (EC 2.7.7.105), 42 proteins: phosphoenolpyruvate + GTP + H(+) = enolpyruvoyl-2-diphospho-5'-guanosine + diphosphate
- 2-phospho-L-lactate transferase (EC 2.7.8.28), 21 proteins: (2S)-lactyl-2-diphospho-5'-guanosine + 7,8-didemethyl-8-hydroxy-5-deazariboflavin = oxidized coenzyme F420-0 + GMP + H(+)
- Phosphoenolpyruvate transferase (EC 2.7.8.28), 21 proteins: enolpyruvoyl-2-diphospho-5'-guanosine + 7,8-didemethyl-8-hydroxy-5-deazariboflavin = dehydro coenzyme F420-0 + GMP + H(+)
- 2-amino-5-formylamino-6-ribosylaminopyrimidin-4(3H)-one 5'-monophosphate deformylase (EC 3.5.1.102), 18 proteins: 2-amino-5-formylamino-6-(5-phospho-D-ribosylamino)pyrimidin-4(3H)-one + H2O = 2,5-diamino-6-(1-D-ribosylamino)pyrimidin-4(3H)-one 5'-phosphate + formate + H(+)
- Coenzyme F420:L-glutamate ligase (EC 6.3.2.31, 6.3.2.34), 15 proteins: oxidized coenzyme F420-0 + GTP + L-glutamate = oxidized coenzyme F420-1 + GDP + phosphate + H(+); oxidized coenzyme F420-1 + GTP + L-glutamate = oxidized coenzyme F420-2 + GDP + phosphate + H(+)
- Bifunctional F420 biosynthesis protein FbiB (EC 6.3.2.31, 6.3.2.34, 1.3.8.17), 14 proteins: oxidized coenzyme F420-0 + GTP + L-glutamate = oxidized coenzyme F420-1 + GDP + phosphate + H(+); oxidized coenzyme F420-1 + GTP + L-glutamate = oxidized coenzyme F420-2 + GDP + phosphate + H(+); oxidized coenzyme F420-(gamma-L-Glu)(n) + GTP + L-glutamate = oxidized coenzyme F420-(gamma-L-Glu)(n+1) + GDP + phosphate + H(+); oxidized coenzyme F420-0 + FMN + H(+) = dehydro coenzyme F420-0 + FMNH2
- Lactaldehyde dehydrogenase (EC 1.2.1.22), 6 proteins: (S)-lactaldehyde + NAD(+) + H2O = (S)-lactate + NADH + 2 H(+)
- L-fuculose phosphate aldolase (EC 4.1.2.17), 6 proteins: L-fuculose 1-phosphate = (S)-lactaldehyde + dihydroxyacetone phosphate
- 3-phospho-D-glycerate guanylyltransferase (EC 2.7.7.106), 4 proteins: (2R)-3-phosphoglycerate + GTP + H(+) = 3-[(R)-glyceryl]-diphospho-5'-guanosine + diphosphate
- Coenzyme gamma-F420-2:alpha-L-glutamate ligase (EC 6.3.2.32), 2 proteins: oxidized coenzyme F420-2 + L-glutamate + ATP = oxidized coenzyme alpha-F420-3 + ADP + phosphate + H(+)
- Phosphoenolpyruvate guanylyltransferase 1 (EC 2.7.7.105), 1 protein: phosphoenolpyruvate + GTP + H(+) = enolpyruvoyl-2-diphospho-5'-guanosine + diphosphate
- Phosphoenolpyruvate guanylyltransferase 2 (EC 2.7.7.105), 1 protein: phosphoenolpyruvate + GTP + H(+) = enolpyruvoyl-2-diphospho-5'-guanosine + diphosphate

Pathway: coenzyme F420 biosynthesis (cofactor biosynthesis).
